Reaction: ATP + Glyceraldehyde <-> ADP + Glyceraldehyde 3-phosphate (SABIO-RK)

Citrobacter freundii: glycerone kinase (EC 2.7.1.29), dhaK (P45510). Source: Phosphoenolpyruvate- and ATP-dependent dihydroxyacetone kinases: covalent substrate-binding and kinetic mechanism (PMID 15476397).
  - Glyceraldehyde + ATP => Glyceraldehyde 3-phosphate + ADP; pH 7.5, 30 °C; Km(Glyceraldehyde) 0.00018 M, kcat 5.167 s^-1, concentration(ATP) 0.001 M, concentration(unknown compound) 3.3e-07 M, concentration(Glyceraldehyde) 0 to 0.001 M, kcat/Km(Glyceraldehyde) 2.833e+04 M^-1 s^-1
  - ATP + Glyceraldehyde => Glyceraldehyde 3-phosphate + ADP; rate law Michaelis-Menten; pH 7.5, 30 °C; Km(Glyceraldehyde) 0.00014 ± 3e-05 M, kcat 4.667 ± 0.3333 s^-1, concentration(Glyceraldehyde) 0 to 0.001 M, concentration(ATP) 0.0005 M, kcat/Km(Glyceraldehyde) 3.333e+04 ± 8333 M^-1 s^-1
  - ATP + Glyceraldehyde => Glyceraldehyde 3-phosphate + ADP; rate law Michaelis-Menten; pH 7.5, 30 °C; kcat/Km(Glyceraldehyde) 3.167e+04 ± 3333 M^-1 s^-1, concentration(ATP) 0.00025 M, kcat 3.967 ± 0.1167 s^-1, concentration(Glyceraldehyde) 0 to 0.001 M, Km(Glyceraldehyde) 0.00013 ± 1e-05 M
  - ATP + Glyceraldehyde => ADP + Glyceraldehyde 3-phosphate; rate law Michaelis-Menten; pH 7.5, 30 °C; kcat 3.167 ± 0.1667 s^-1, concentration(Glyceraldehyde) 0 to 0.001 M, Km(Glyceraldehyde) 9e-05 ± 2e-05 M, concentration(ATP) 0.000125 M, kcat/Km(Glyceraldehyde) 3.5e+04 ± 1e+04 M^-1 s^-1
  - ATP + Glyceraldehyde => ADP + Glyceraldehyde 3-phosphate; rate law Michaelis-Menten; pH 7.5, 30 °C; kcat 5 ± 0.3333 s^-1, concentration(ATP) 0 to 0.0008 M, Km(ATP) 0.00013 ± 4e-05 M, concentration(Glyceraldehyde) 0.0005 M, kcat/Km(ATP) 3.833e+04 ± 1.167e+04 M^-1 s^-1
  - Glyceraldehyde + ATP => Glyceraldehyde 3-phosphate + ADP; rate law Michaelis-Menten; pH 7.5, 30 °C; concentration(Glyceraldehyde) 0.00025 M, concentration(ATP) 0 to 0.0008 M, Km(ATP) 0.00011 ± 3e-05 M, kcat 4.167 ± 0.3333 s^-1, kcat/Km(ATP) 3.833e+04 ± 1.167e+04 M^-1 s^-1
  - Glyceraldehyde + ATP => ADP + Glyceraldehyde 3-phosphate; rate law Michaelis-Menten; pH 7.5, 30 °C; kcat/Km(ATP) 4.333e+04 ± 1.5e+04 M^-1 s^-1, concentration(Glyceraldehyde) 0.000125 M, Km(ATP) 8e-05 ± 3e-05 M, concentration(ATP) 0 to 0.0008 M, kcat 3.5 ± 0.3333 s^-1
  - Glyceraldehyde + ATP => ADP + Glyceraldehyde 3-phosphate; inhibited by 1-Chloro-3-hydroxyacetone; rate law Competitive inhibition; pH 7.5, 30 °C; concentration(1-Chloro-3-hydroxyacetone) 0 to 0.0009 M, Ki(1-Chloro-3-hydroxyacetone) 0.0006 M, concentration(ATP) 0.001 M, concentration(unknown compound) 1.7e-07 M
  - ATP + Glyceraldehyde => Glyceraldehyde 3-phosphate + ADP; rate law Competitive product inhibition; pH 7.5, 30 °C; Ki(ADP) 0.00014 M, concentration(ADP) 0 to 0.0003 M, concentration(Glyceraldehyde) 0.001 M, concentration(ATP) 0 to 0.0008 M